Reaction: AH2 (MNXM1105763) + 5-methylbarbiturate (MNXM1371504) = thymine (MNXM1369302) + A (MNXM35) + H2O (WATER)
Not balanced or not checked.

The same reaction in each source database:
- Rhea: thymine + A + H2O = 5-methylbarbiturate + AH2 + H(+)

Names: uracil/thymine dehydrogenase
EC numbers: 1.17.99.4 (uracil/thymine dehydrogenase)
Source identifiers: Rhea 13469
MetaNetX MNXR165599
